Curated chemical-gene interactions, Comparative Toxicogenomics Database
Organism: Rattus norvegicus

The compound results in increased expression of mRNA:
- Amy1, Ctrl, Dbp, Nr1d1, Nr1d2, Per1, Prss1 (PMID 20585143)

The compound results in increased expression of protein:
- Cxcl1 (PMID 20585143)

Compound: SCH 351591 (MeSH C459379)
